EIF4B (Homo sapiens): relations recorded in Comparative Toxicogenomics Database
Pathway Commons computed the links between genes from records about chemicals. Many just mean that two genes share a chemical or a treatment in the cited papers.

EIF4B has its expression controlled by FGF2 [PMID 37664457]; NOG [PMID 27188386].
EIF4B has its state changed by ABCC1 [PMID 12018890, 23052202, 26598702]; AQP9 [PMID 15336539, 16968895, 19100828, 23563754, 25953102, 26598702]; CSF3 [PMID 22940758, 26598702]; OGA; SLC2A1 [PMID 17064664, 26598702].
EIF4B is affected by (-)-epigallocatechin 3-gallate [PMID 22079256]; 1-chloro-2,4-dinitrobenzene; 2,4,6-tribromophenol [PMID 31675489]; 3,3',5,5'-tetrabromobisphenol A [PMID 31675489]; Aflatoxin B2 alpha [PMID 30157460]; Arsenic Trioxide [PMID 23911876, 26598702]; CD437 [PMID 12958071]; Copper [PMID 30911355]; FR900359 [PMID 37730182]; Resveratrol [PMID 24304514, 25311616]; U0126 [PMID 22101421]; aflatoxin B1 [PMID 27153756, 30157460]; all-trans-retinoic acid [PMID 15498508, 33167477]; azoxystrobin [PMID 33512557]; benzo[a]pyrene [PMID 27901495]; benzo[a]pyrene diol epoxide I [PMID 19150397]; bisphenol A [PMID 21890461, 25181051, 30816183, 30903817, 31675489, 34947998]; cadmium atom [PMID 24376830]; cadmium dichloride [PMID 33129824]; caffeine [PMID 35688186]; cannabidiol [PMID 30096889]; chelator [PMID 30911355]; chloropicrin [PMID 26352163]; cisplatin [PMID 21742020, 21858171]; coumarin [PMID 35688186].
EIF4B is affected by crocidolite asbestos [PMID 21570478]; decabromodiphenyl ether [PMID 31675489]; deguelin [PMID 33512557]; dibutylstannane [PMID 36372856]; disodium selenite [PMID 18175754]; dorsomorphin [PMID 27188386]; doxorubicin [PMID 29803840]; enzyme inhibitor [PMID 23301498]; hexadecanoic acid [PMID 28073184]; hydralazine [PMID 17183730]; imatinib methanesulfonate [PMID 19208803]; ivermectin [PMID 32959892]; menadione [PMID 20044591]; paracetamol [PMID 21420995, 29067470, 33387578]; pateamine [PMID 16951406]; pentachlorophenol [PMID 36372856]; phenylmercury acetate [PMID 26272509, 27188386]; picoxystrobin [PMID 33512557]; piroxicam [PMID 21858171]; potassium chromate [PMID 22079256]; ribonucleotide; sirolimus [PMID 24304514, 24375594]; sodium arsenite [PMID 16951406, 30528433]; sunitinib [PMID 31533062]; tamibarotene [PMID 15498508].
EIF4B is affected by tanespimycin [PMID 31370342]; tebufenpyrad [PMID 33512557]; theophylline [PMID 16083514]; thimerosal [PMID 27188386]; torkinib [PMID 30679557]; tributylstannane [PMID 36372856]; valproic acid [PMID 17183730, 23179753, 27188386, 28001369].